Flux distribution in D
Pathway Confirmation and Flux Analysis of Central Metabolic Pathways in Desulfovibrio vulgaris Hildenborough using Gas Chromatography-Mass Spectrometry and Fourier Transform-Ion Cyclotron Resonance Mass Spectrometry  . Yinjie Tang, et al. J Bacteriol. 2007 Feb;189(3):940-949. PMC1797301, F1

Flux distribution in D. vulgaris. Fluxes were estimated from measurements taken at mid-log phase (30 to 40 h) and normalized by the average lactate uptake rate in log phase (13.8 ± 1.8 mmol h−1 g [dry weight]−1). Solid arrows indicate reactions that are active. Dashed arrows indicate that the reaction has zero flux based on enzyme and isotopomer data. An “x” indicates the absence of an annotated gene for the step. Data in brackets are the exchange coefficients of reactions that are significantly reversible based on isotopomer model analysis. Based on the flux distribution, partial oxidation of 1 mol of lactate produces ∼2.0 mol of NADH/NADPH and ∼0.9 mol of ATP; sulfate reduction () (mol/mol) consumes 1.6 mol of NADH and uses 0.8 mol of ATP per mol of lactate to activate sulfate groups.
